# Necroptosis - Homo sapiens (human)
KEGG pathway hsa04217
Organism: Homo sapiens (human) (Eukaryotes > Animals > Mammals > Primates)
Class: Cellular Processes > Cell growth and death

Necroptosis is a programmed form of necrosis. It can be initiated by different stimuli, such as tumor necrosis factor (TNF), TNF-related apoptosis-inducing ligand (TRAIL), Fas ligand (FasL), interferon (IFN), LPS, viral DNA or RNA, DNA-damage agent and requires the kinase activity of receptor-interacting protein 1 (RIPK1) and RIPK3. Its execution involves ROS generation, calcium overload, the opening of the mitochondrial permeability transition pore, mitochondrial fission, inflammatory response and chromatinolysis. Necroptosis participates in many pathogenesis of diseases, including neurological diseases, retinal disorders, acute kidney injury, inflammatory diseases and microbial infections.

[Interactions and regulation]
TNF activates TNFRSF1A.
TNFRSF1A activates TRADD.
TRADD binds TRAF2/TRAF5 and RIPK1.
TRAF2/TRAF5 binds the complex of BIRC2/BIRC3/XIAP + RBCK1/RNF31/SHARPIN.
The complex of BIRC2/BIRC3/XIAP + RBCK1/RNF31/SHARPIN inhibits RIPK1 by ubiquitination.
TNFSF10 activates TNFRSF10B/TNFRSF10A.
TNFRSF10B/TNFRSF10A activates RIPK1.
RBCK1/RNF31/SHARPIN binds BIRC2/BIRC3/XIAP and SPATA2L/SPATA2.
SPATA2L/SPATA2 activates CYLD.
CYLD activates RIPK1.
RIPK1 activates RIPK3 by phosphorylation.
RIPK3 activates CYBB.
RIPK3 activates CAMK2A group (CAMK2A, CAMK2B, CAMK2D, CAMK2G), GLUD1/GLUD2, GLUL, PYGB/PYGL/PYGM and MLKL by phosphorylation.
RIPK3 indirectly activates Calcium cation.
RIPK3 indirectly activates SMPD1 and MAPK8/MAPK9/MAPK10.
CYBB activates CAMK2A group.
CAMK2A group indirectly activates the complex of SLC25A4 group (SLC25A4, SLC25A5, SLC25A6, SLC25A31) + VDAC1/VDAC2/VDAC3 + PPID.
MAPK8/MAPK9/MAPK10 indirectly inhibits FTH1/FTL.
Calcium cation activates PLA2G4B group (PLA2G4B, PLA2G4E, PLA2G4F, PLA2G4D, PLA2G4A, PLA2G4C, JMJD7-PLA2G4B) and CAPN1/CAPN2.
MLKL activates PGAM5 and NLRP3.
NLRP3 binds the complex of PYCARD + CASP1.
PGAM5 activates DNM1L by dephosphorylation.
FADD binds CASP8.
CASP8 inhibits CYLD, RIPK1 and RIPK3.
CFLAR inhibits CASP8.
The complex of VDAC1/VDAC2/VDAC3 + PPID binds SLC25A4 group.
FASLG activates FAS.
IFNA1 group (IFNA1, IFNA2, IFNA4, IFNA5, IFNA6, IFNA7, IFNA8, IFNA10, IFNA13, IFNA14, IFNA16, IFNA17, IFNA21, IFNB1, IFNG) activates IFNAR1 group (IFNAR1, IFNAR2, IFNGR1, IFNGR2).
IFNAR1 group activates JAK1 group (JAK1, JAK2, JAK3, TYK2).
JAK1 group activates STAT1 group (STAT1, STAT2, STAT3, STAT4, STAT5A, STAT5B, STAT6).
STAT1 group induces expression of EIF2AK2 and RIPK1.
RIPK1 indirectly inhibits SLC25A4 group.
EIF2AK2 activates RIPK1.
TLR4 activates TICAM2.
TICAM2 activates TICAM1.
TICAM1 activates RIPK3.
IRF9 binds STAT1 group.
USP21 activates RIPK1.
SQSTM1 activates RIPK1.
HSP90AA1/HSP90AB1 activates RIPK1 and RIPK3.
ZBP1 activates RIPK3.
TNFAIP3 inhibits RIPK3.
PARP1 activates Calcium cation.
CAPN1/CAPN2 activates BID.
BID activates BAX.
BAX activates AIFM1.
TLR3 activates TICAM1.
BCL2 inhibits BAX.
HSP90AA1/HSP90AB1 activates MLKL.
H2AL3 group (H2AL3, H2AC1, H2AC8, H2AC7, H2AX, H2AZ1, H2AC21, H2AB2, H2AB1, MACROH2A2, H2AJ, H2AC19, H2AC13, H2AC15, H2AC14, H2AC16, H2AC6, H2AC4, H2AC17, H2AC18, H2AC20, H2AB3, H2AC12, H2AC11, H2AC25, H2AZ2, MACROH2A1) binds the complex of AIFM1 + PPIAL4H group (PPIAL4H, PPIAP40, PPIAP59, PPIA, PPIAL4G, PPIAL4D, PPIAL4A, PPIAL4C, PPIAL4F, PPIAL4E).
CHMP4B group (CHMP4B, CHMP2B, VPS4A, CHMP2A, CHMP4A, CHMP1A, CHMP5, CHMP3, CHMP1B, CHMP6, CHMP7, CHMP4C, VPS4B, RNF103-CHMP3) binds MLKL.
MLKL activates TRPM7.
CASP1 activates IL1B.

[Genes]
PLA2G4B (100137049): phospholipase A2 group IVB [K16342; EC 3.1.1.4]
RNF103-CHMP3 (100526767): RNF103-CHMP3 readthrough [K12193]
DNM1L (10059): dynamin 1 like [K17065; EC 3.6.5.5]
IRF9 (10379): interferon regulatory factor 9 [K04693]
PPIAL4H (105371242): peptidylprolyl isomerase A like 4H [K03767; EC 5.2.1.8]
RBCK1 (10616): RANBP2-type and C3HC4-type zinc finger containing 1 [K10630; EC 2.3.2.31]
PPIAP40 (107984349): peptidylprolyl isomerase A pseudogene 40 [K03767; EC 5.2.1.8]
RIPK3 (11035): receptor interacting serine/threonine kinase 3 [K08847; EC 2.7.11.1]
NLRP3 (114548): NLR family pyrin domain containing 3 [K12800]
H2AL3 (115482686): H2A.L variant histone 3 [K11251]
PLA2G4E (123745): phospholipase A2 group IVE [K16342; EC 3.1.1.4]
SPATA2L (124044): spermatogenesis associated 2 like [K17595]
CHMP4B (128866): charged multivesicular body protein 4B [K12194]
PARP1 (142): poly(ADP-ribose) polymerase 1 [K24070; EC 2.4.2.30]
TICAM1 (148022): TIR domain containing adaptor molecule 1 [K05842]
CYBB (1536): cytochrome b-245 beta chain [K21421; EC 1.-.-.-]
CYLD (1540): CYLD lysine 63 deubiquitinase [K08601; EC 3.4.19.12]
PGAM5 (192111): PGAM family member 5, mitochondrial serine/threonine protein phosphatase [K15637; EC 3.1.3.16]
MLKL (197259): mixed lineage kinase domain like pseudokinase [K08849; EC 2.7.11.1]
H2AC1 (221613): H2A clustered histone 1 [K11251]
ALOX15 (246): arachidonate 15-lipoxygenase [K00460; EC 1.13.11.33]
FTH1 (2495): ferritin heavy chain 1 [K00522; EC 1.16.3.1]
FTL (2512): ferritin light chain [K13625]
PLA2G4F (255189): phospholipase A2 group IVF [K16342; EC 3.1.1.4]
CHMP2B (25978): charged multivesicular body protein 2B [K12192]
USP21 (27005): ubiquitin specific peptidase 21 [K21634; EC 3.4.19.12]
VPS4A (27183): vacuolar protein sorting 4 homolog A [K12196]
CHMP2A (27243): charged multivesicular body protein 2A [K12191]
GLUD1 (2746): glutamate dehydrogenase 1 [K00261; EC 1.4.1.3]
GLUD2 (2747): glutamate dehydrogenase 2 [K00261; EC 1.4.1.3]
GLUL (2752): glutamate-ammonia ligase [K01915; EC 6.3.1.2]
PLA2G4D (283748): phospholipase A2 group IVD [K16342; EC 3.1.1.4]
CHMP4A (29082): charged multivesicular body protein 4A [K12194]
SLC25A4 (291): solute carrier family 25 member 4 [K05863]
PYCARD (29108): PYD and CARD domain containing [K12799]
SLC25A5 (292): solute carrier family 25 member 5 [K05863]
SLC25A6 (293): solute carrier family 25 member 6 [K05863]
H2AC8 (3012): H2A clustered histone 8 [K11251]
H2AC7 (3013): H2A clustered histone 7 [K11251]
H2AX (3014): H2A.X variant histone [K11251]
H2AZ1 (3015): H2A.Z variant histone 1 [K11251]
HMGB1 (3146): high mobility group box 1 [K10802]
H2AC21 (317772): H2A clustered histone 21 [K11251]
BIRC2 (329): baculoviral IAP repeat containing 2 [K16060]
BIRC3 (330): baculoviral IAP repeat containing 3 [K16060]
XIAP (331): X-linked inhibitor of apoptosis [K04725; EC 2.3.2.27]
HSP90AA1 (3320): heat shock protein 90 alpha family class A member 1 [K04079]
HSP90AB1 (3326): heat shock protein 90 alpha family class B member 1 [K04079]
IFNA1 (3439): interferon alpha 1 [K05414]
IFNA2 (3440): interferon alpha 2 [K05414]
IFNA4 (3441): interferon alpha 4 [K05414]
IFNA5 (3442): interferon alpha 5 [K05414]
IFNA6 (3443): interferon alpha 6 [K05414]
IFNA7 (3444): interferon alpha 7 [K05414]
IFNA8 (3445): interferon alpha 8 [K05414]
IFNA10 (3446): interferon alpha 10 [K05414]
IFNA13 (3447): interferon alpha 13 [K05414]
IFNA14 (3448): interferon alpha 14 [K05414]
IFNA16 (3449): interferon alpha 16 [K05414]
IFNA17 (3451): interferon alpha 17 [K05414]
IFNA21 (3452): interferon alpha 21 [K05414]
IFNAR1 (3454): interferon alpha and beta receptor subunit 1 [K05130]
IFNAR2 (3455): interferon alpha and beta receptor subunit 2 [K05131]
IFNB1 (3456): interferon beta 1 [K05415]
IFNG (3458): interferon gamma [K04687]
IFNGR1 (3459): interferon gamma receptor 1 [K05132]
IFNGR2 (3460): interferon gamma receptor 2 [K05133]
TICAM2 (353376): TIR domain containing adaptor molecule 2 [K05409]
FAS (355): Fas cell surface death receptor [K04390]
IL1A (3552): interleukin 1 alpha [K04383]
IL1B (3553): interleukin 1 beta [K04519]
FASLG (356): Fas ligand [K04389]
JAK1 (3716): Janus kinase 1 [K11217; EC 2.7.10.2]
JAK2 (3717): Janus kinase 2 [K04447; EC 2.7.10.2]
JAK3 (3718): Janus kinase 3 [K11218; EC 2.7.10.2]
PPIAP59 (390956): peptidylprolyl isomerase A pseudogene 59 [K03767; EC 5.2.1.8]
H2AB2 (474381): H2A.B variant histone 2 [K11251]
H2AB1 (474382): H2A.B variant histone 1 [K11251]
CHMP1A (5119): charged multivesicular body protein 1A [K12197]
CHMP5 (51510): charged multivesicular body protein 5 [K12198]
CHMP3 (51652): charged multivesicular body protein 3 [K12193]
PLA2G4A (5321): phospholipase A2 group IVA [K16342; EC 3.1.1.4]
PPIA (5478): peptidylprolyl isomerase A [K03767; EC 5.2.1.8]
PPID (5481): peptidylprolyl isomerase D [K05864; EC 5.2.1.8]
TRPM7 (54822): transient receptor potential cation channel subfamily M member 7 [K04982; EC 2.7.11.1]
RNF31 (55072): ring finger protein 31 [K11974; EC 2.3.2.31]
MACROH2A2 (55506): macroH2A.2 histone [K11251]
H2AJ (55766): H2A.J histone [K11251]
MAPK8 (5599): mitogen-activated protein kinase 8 [K04440; EC 2.7.11.24]
MAPK9 (5601): mitogen-activated protein kinase 9 [K04440; EC 2.7.11.24]
MAPK10 (5602): mitogen-activated protein kinase 10 [K04440; EC 2.7.11.24]
EIF2AK2 (5610): eukaryotic translation initiation factor 2 alpha kinase 2 [K16195; EC 2.7.11.1]
CHMP1B (57132): charged multivesicular body protein 1B [K12197]
BAX (581): BCL2 associated X, apoptosis regulator [K02159]
PYGB (5834): glycogen phosphorylase B [K00688; EC 2.4.1.1]
PYGL (5836): glycogen phosphorylase L [K00688; EC 2.4.1.1]
PYGM (5837): glycogen phosphorylase, muscle associated [K00688; EC 2.4.1.1]
BCL2 (596): BCL2 apoptosis regulator [K02161]
BID (637): BH3 interacting domain death agonist [K04726]
PPIAL4G (644591): peptidylprolyl isomerase A like 4G [K03767; EC 5.2.1.8]
PPIAL4D (645142): peptidylprolyl isomerase A like 4D [K03767; EC 5.2.1.8]
PPIAL4A (653505): peptidylprolyl isomerase A like 4A [K03767; EC 5.2.1.8]
PPIAL4C (653598): peptidylprolyl isomerase A like 4C [K03767; EC 5.2.1.8]
SMPD1 (6609): sphingomyelin phosphodiesterase 1 [K12350; EC 3.1.4.12]
STAT1 (6772): signal transducer and activator of transcription 1 [K11220]
STAT2 (6773): signal transducer and activator of transcription 2 [K11221]
STAT3 (6774): signal transducer and activator of transcription 3 [K04692]
STAT4 (6775): signal transducer and activator of transcription 4 [K11222]
STAT5A (6776): signal transducer and activator of transcription 5A [K11223]
STAT5B (6777): signal transducer and activator of transcription 5B [K11224]
STAT6 (6778): signal transducer and activator of transcription 6 [K11225]
TLR3 (7098): toll like receptor 3 [K05401]
TLR4 (7099): toll like receptor 4 [K10160]
TNF (7124): tumor necrosis factor [K03156]
TNFAIP3 (7128): TNF alpha induced protein 3 [K11859; EC 3.4.19.12]
TNFRSF1A (7132): TNF receptor superfamily member 1A [K03158]
TRAF2 (7186): TNF receptor associated factor 2 [K03173; EC 2.3.2.27]
TRAF5 (7188): TNF receptor associated factor 5 [K09849]
H2AC19 (723790): H2A clustered histone 19 [K11251]
PPIAL4F (728945): peptidylprolyl isomerase A like 4F [K03767; EC 5.2.1.8]
TYK2 (7297): tyrosine kinase 2 [K11219; EC 2.7.10.2]
PPIAL4E (730262): peptidylprolyl isomerase A like 4E [K03767; EC 5.2.1.8]
VDAC1 (7416): voltage dependent anion channel 1 [K05862]
VDAC2 (7417): voltage dependent anion channel 2 [K15040]
VDAC3 (7419): voltage dependent anion channel 3 [K15041]
CHMP6 (79643): charged multivesicular body protein 6 [K12195]
ZBP1 (81030): Z-DNA binding protein 1 [K12965]
CAMK2A (815): calcium/calmodulin dependent protein kinase II alpha [K04515; EC 2.7.11.17]
CAMK2B (816): calcium/calmodulin dependent protein kinase II beta [K04515; EC 2.7.11.17]
CAMK2D (817): calcium/calmodulin dependent protein kinase II delta [K04515; EC 2.7.11.17]
CAMK2G (818): calcium/calmodulin dependent protein kinase II gamma [K04515; EC 2.7.11.17]
SHARPIN (81858): SHANK associated RH domain interactor [K20894]
CAPN1 (823): calpain 1 [K01367; EC 3.4.22.52]
CAPN2 (824): calpain 2 [K03853; EC 3.4.22.53]
H2AC13 (8329): H2A clustered histone 13 [K11251]
H2AC15 (8330): H2A clustered histone 15 [K11251]
H2AC14 (8331): H2A clustered histone 14 [K11251]
H2AC16 (8332): H2A clustered histone 16 [K11251]
H2AC6 (8334): H2A clustered histone 6 [K11251]
H2AC4 (8335): H2A clustered histone 4 [K11251]
H2AC17 (8336): H2A clustered histone 17 [K11251]
H2AC18 (8337): H2A clustered histone 18 [K11251]
H2AC20 (8338): H2A clustered histone 20 [K11251]
CASP1 (834): caspase 1 [K01370; EC 3.4.22.36]
SLC25A31 (83447): solute carrier family 25 member 31 [K05863]
H2AB3 (83740): H2A.B variant histone 3 [K11251]
CASP8 (841): caspase 8 [K04398; EC 3.4.22.61]
H2AC12 (85235): H2A clustered histone 12 [K11251]
PLA2G4C (8605): phospholipase A2 group IVC [K16342; EC 3.1.1.4]
JMJD7-PLA2G4B (8681): JMJD7-PLA2G4B readthrough [K16342; EC 3.1.1.4]
TRADD (8717): TNFRSF1A associated via death domain [K03171]
RIPK1 (8737): receptor interacting serine/threonine kinase 1 [K02861; EC 2.7.11.1]
TNFSF10 (8743): TNF superfamily member 10 [K04721]
FADD (8772): Fas associated via death domain [K02373]
TNFRSF10B (8795): TNF receptor superfamily member 10b [K04722]
TNFRSF10A (8797): TNF receptor superfamily member 10a [K04722]
CFLAR (8837): CASP8 and FADD like apoptosis regulator [K04724]
SQSTM1 (8878): sequestosome 1 [K14381]
H2AC11 (8969): H2A clustered histone 11 [K11251]
IL33 (90865): interleukin 33 [K12967]
AIFM1 (9131): apoptosis inducing factor mitochondria associated 1 [K04727; EC 1.-.-.-]
CHMP7 (91782): charged multivesicular body protein 7 [K15053]
CHMP4C (92421): charged multivesicular body protein 4C [K12194, K24782]
H2AC25 (92815): H2A clustered histone 25 [K11251]
H2AZ2 (94239): H2A.Z variant histone 2 [K11251]
VPS4B (9525): vacuolar protein sorting 4 homolog B [K12196]
MACROH2A1 (9555): macroH2A.1 histone [K11251]
SPATA2 (9825): spermatogenesis associated 2 [K17595]

[Compounds on the reference map, across all species]
ATP; Hydrogen peroxide; Calcium cation; N-Acylsphingosine; Arachidonate; Magnesium cation; Sphingosine; Sphingomyelin; N-Methyl-N'-nitro-N-nitrosoguanidine; Hydroxyl radical

[Network elements]
TNF-RIPK1/3 signaling pathway (N01621): TNF -> TNFRSF1A -> (TRAF2/5+TRADD+RIPK1+RIPK3)
CYLD regulation of RIPK1/3 (N01625): CYLD -> (RIPK1+RIPK3)
TLR3-RIPK3 signaling pathway (N01633): TLR3 -> TICAM1 -> RIPK3
TLR4-RIPK3 signaling pathway (N01634): TLR4 -> TICAM2 -> TICAM1 -> RIPK3
SQSTM1 regulation of RIPK1/3 (N01650): SQSTM1 -> (RIPK1+RIPK3)
IFN-RIPK1/3 signaling pathway (N01662): IFN -> IFNR -> JAKs -> STAT+IRF9 => (RIPK1+RIPK3)
CASP8 regulation of RIPK1/3 (N01663): CASP8 -| (RIPK1+RIPK3)

[Drugs]
Veliparib (JAN/USAN/INN); Olaparib (JAN/USAN/INN); Iniparib (USAN/INN); Rucaparib (USAN/INN); Niraparib (USAN); Rucaparib phosphate (USAN); Talazoparib (USAN/INN); Talazoparib tosylate (USAN); Rucaparib camsylate (USAN); Delgocitinib (JAN/USAN/INN); Pamiparib (USAN/INN); Etokimab (USAN); Redasemtide trifluoroacetate (JAN); Deucravacitinib (JAN/USAN); Deuruxolitinib phosphate (USAN); Niraparib tosylate (USAN); Itepekimab (USAN/INN); Eclitasertib (USAN/INN); Tozorakimab (USAN/INN); Selnoflast (USAN/INN); Selnoflast potassium (USAN); Ozekibart (USAN); Utreloxastat (JAN/USAN/INN); Nibrozetone (USAN); Lomedeucitinib (USAN); Flizasertib (USAN/INN); Ocadusertib (USAN); Oditrasertib (USAN/INN); Zasocitinib (JAN/USAN/INN); Saruparib (USAN/INN); Envudeucitinib (USAN/INN); Envudeucitinib hydrochloride (USAN); Usnoflast (USAN/INN); Senaparib (INN)

[Related pathways]
Alanine, aspartate and glutamate metabolism; Apoptosis; TNF signaling pathway; Glucagon signaling pathway

[References]
Vandenabeele P et al. Molecular mechanisms of necroptosis: an ordered cellular explosion. Nat Rev Mol Cell Biol 11:700-14 (2010) doi:10.1038/nrm2970
Brenner D et al. Regulation of tumour necrosis factor signalling: live or let die. Nat Rev Immunol 15:362-74 (2015) doi:10.1038/nri3834
Conrad M et al. Regulated necrosis: disease relevance and therapeutic opportunities. Nat Rev Drug Discov 15:348-66 (2016) doi:10.1038/nrd.2015.6
Ofengeim D and Yuan J. Regulation of RIP1 kinase signalling at the crossroads of inflammation and cell death. Nat Rev Mol Cell Biol 14:727-36 (2013) doi:10.1038/nrm3683
Murphy JM and Vince JE. Post-translational control of RIPK3 and MLKL mediated necroptotic cell death. F1000Res 4:F1000 Faculty Rev-1297 (2015) doi:10.12688/f1000research.7046.1
Vanden Berghe T et al. Regulated necrosis: the expanding network of non-apoptotic cell death pathways. Nat Rev Mol Cell Biol 15:135-47 (2014) doi:10.1038/nrm3737
Dondelinger Y et al. An evolutionary perspective on the necroptotic pathway. Trends Cell Biol 26:721-32 (2016) doi:10.1016/j.tcb.2016.06.004
Thapa RJ et al. DAI Senses Influenza A Virus Genomic RNA and Activates RIPK3-Dependent Cell Death. Cell Host Microbe 20:674-681 (2016) doi:10.1016/j.chom.2016.09.014
Yuan J et al. Roles of Caspases in Necrotic Cell Death. Cell 167:1693-1704 (2016) doi:10.1016/j.cell.2016.11.047
Jorgensen I et al. Programmed cell death as a defence against infection. Nat Rev Immunol 17:151-164 (2017) doi:10.1038/nri.2016.147
Vandenabeele P et al. The role of the kinases RIP1 and RIP3 in TNF-induced necrosis. Sci Signal 3:re4 (2010) doi:10.1126/scisignal.3115re4
Vanlangenakker N et al. Many stimuli pull the necrotic trigger, an overview. Cell Death Differ 19:75-86 (2012) doi:10.1038/cdd.2011.164
Moriwaki K and Chan FK. RIP3: a molecular switch for necrosis and inflammation. Genes Dev 27:1640-9 (2013) doi:10.1101/gad.223321.113
Humphries F et al. RIP kinases: key decision makers in cell death and innate immunity. Cell Death Differ 22:225-36 (2015) doi:10.1038/cdd.2014.126
Wegner KW et al. Complex Pathologic Roles of RIPK1 and RIPK3: Moving Beyond Necroptosis. Trends Pharmacol Sci 38:202-225 (2017) doi:10.1016/j.tips.2016.12.005
Kupka S et al. SPATA2-Mediated Binding of CYLD to HOIP Enables CYLD Recruitment to Signaling Complexes. Cell Rep 16:2271-80 (2016) doi:10.1016/j.celrep.2016.07.086
Goodall ML et al. The Autophagy Machinery Controls Cell Death Switching between Apoptosis and Necroptosis. Dev Cell 37:337-49 (2016) doi:10.1016/j.devcel.2016.04.018
Xu G et al. Ubiquitin-specific peptidase 21 inhibits tumor necrosis factor alpha-induced nuclear factor kappaB activation via binding to and deubiquitinating receptor-interacting protein 1. J Biol Chem 285:969-78 (2010) doi:10.1074/jbc.M109.042689
Jacobsen AV and Silke J. The importance of being chaperoned: HSP90 and necroptosis. Cell Chem Biol 23:205-7 (2016) doi:10.1016/j.chembiol.2016.02.003
Gurung P et al. A20 is a regulator of necroptosis. Nat Immunol 16:596-7 (2015) doi:10.1038/ni.3174
Feng N and Anderson ME. CaMKII is a nodal signal for multiple programmed cell death pathways in heart. J Mol Cell Cardiol 103:102-109 (2017) doi:10.1016/j.yjmcc.2016.12.007
Zhivotovsky B et al. Adenine nucleotide translocase: a component of the phylogenetically conserved cell death machinery. Cell Death Differ 16:1419-25 (2009) doi:10.1038/cdd.2009.118
Thapa RJ et al. Interferon-induced RIP1/RIP3-mediated necrosis requires PKR and is licensed by FADD and caspases. Proc Natl Acad Sci U S A 110:E3109-18 (2013) doi:10.1073/pnas.1301218110
Thapa RJ et al. NF-kappaB protects cells from gamma interferon-induced RIP1-dependent necroptosis. Mol Cell Biol 31:2934-46 (2011) doi:10.1128/MCB.05445-11
Sridharan H and Upton JW. Programmed necrosis in microbial pathogenesis. Trends Microbiol 22:199-207 (2014) doi:10.1016/j.tim.2014.01.005
Cabon L et al. BID regulates AIF-mediated caspase-independent necroptosis by promoting BAX activation. Cell Death Differ 19:245-56 (2012) doi:10.1038/cdd.2011.91
Baritaud M et al. Histone H2AX: The missing link in AIF-mediated caspase-independent programmed necrosis. Cell Cycle 9:3166-73 (2010) doi:10.4161/cc.9.16.12887
Upton JW and Kaiser WJ. DAI Another Way: Necroptotic Control of Viral Infection. Cell Host Microbe 21:290-293 (2017) doi:10.1016/j.chom.2017.01.016
Silke J et al. The diverse role of RIP kinases in necroptosis and inflammation. Nat Immunol 16:689-97 (2015) doi:10.1038/ni.3206
Guo H and Kaiser WJ. ESCRTing Necroptosis. Cell 169:186-187 (2017) doi:10.1016/j.cell.2017.03.030
Gong YN et al. ESCRT-III Acts Downstream of MLKL to Regulate Necroptotic Cell Death and Its Consequences. Cell 169:286-300.e16 (2017) doi:10.1016/j.cell.2017.03.020
Petrie EJ et al. Insane in the membrane: a structural perspective of MLKL function in necroptosis. Immunol Cell Biol 95:152-159 (2017) doi:10.1038/icb.2016.125
Cai Z et al. Plasma membrane translocation of trimerized MLKL protein is required for TNF-induced necroptosis. Nat Cell Biol 16:55-65 (2014) doi:10.1038/ncb2883
Lawlor KE et al. RIPK3 promotes cell death and NLRP3 inflammasome activation in the absence of MLKL. Nat Commun 6:6282 (2015) doi:10.1038/ncomms7282
Shlomovitz I et al. Mechanisms of RIPK3-induced inflammation. Immunol Cell Biol 95:166-172 (2017) doi:10.1038/icb.2016.124
